Pathway: AMP biosynthesis via salvage pathway
Organism: Buchnera aphidicola subsp. Baizongia pistaciae (strain Bp)

Class: Purine metabolism

Sub-pathway: AMP from ADP
Step 1 of 1: Adenylate kinase, gene adk (bbp_428), UniProt P59429, EC 2.7.4.3
  AMP + ATP = 2 ADP [RHEA:12973]
  Location: Cytoplasm
  Function: Catalyzes the reversible transfer of the terminal phosphate group between ATP and AMP. Plays an important role in cellular energy homeostasis and in adenine nucleotide metabolism.
  Evidence for the pathway: by sequence model
